# solute carrier family 13 (sodium-dependent dicarboxylate transporter), member 2/3/5
KEGG ortholog K14445
Symbol: SLC13A2_3_5

Diseases:
  Early infantile epileptic encephalopathy (H00606)

Functional classification:
  KEGG Orthology (KO) > Brite Hierarchies > Protein families: signaling and cellular processes > Transporters
  Transporters > Solute carrier family (SLC) > SLC13: Human Na+-sulfate/carboxylate cotransporter

Genes in model organisms:
  Homo sapiens (human): SLC13A5, SLC13A3, SLC13A2
  Mus musculus (house mouse): Slc13a3, Slc13a2, Slc13a5
  Drosophila melanogaster (fruit fly): Indy-2, CG33934, Indy
  Caenorhabditis elegans (nematode): CELE_B0285.6, nac-1, nac-3
  Arabidopsis thaliana (thale cress): TDT
  Rattus norvegicus (rat): Slc13a5, Slc13a3, Slc13a2
  Danio rerio (zebrafish): slc13a5b, slc13a3, slc13a2, slc13a5a
  Oryza sativa japonica (Japanese rice): 4345968, 4347418

Cross-references:
  COG: COG0471
  GO: 0017153
  TC: 2.A.47.1

References:
  Pajor AM. Molecular properties of the SLC13 family of dicarboxylate and sulfate transporters. Pflugers Arch 451:597-605 (2006) PMID:16211368
  Inoue K et al. Functional identity of Drosophila melanogaster Indy as a cation-independent, electroneutral transporter for tricarboxylic acid-cycle intermediates. Biochem J 367:313-9 (2002) PMID:12186628
